EIF5A
Organism: Homo sapiens
Identifier: P63241
Protein name: Eukaryotic translation initiation factor 5A-1

Regulation collected from pathway and interaction resources:
- DHPS (Deoxyhypusine synthase) activates EIF5A [HINT, HPRD, HPRD-phos, HuRI, IntAct, SIGNOR, SPIKE; PMID 36973244, 10229683, 12562768, 12788913, 7929297, 25416956, 32296183, 32142284, 16189514]
- ZNF331 (Zinc finger protein 331) represses transcription of EIF5A [ExTRI, NTNU.Curated; PMID 22370639]
- Alkylation at Lys50 by DHPS [HPRD; PMID 10229683, 12562768, 12788913]
- Binding partners, no direction known: RPL5 [HPRD, SPIKE; PMID 9465063, 16189514]; XPO1 [BioGRID, HPRD; PMID 10381392]; XRN2 [HPRD, SPIKE; PMID 15231747, 16189514]

Intercellular roles and location: intracellular